MNXR158741: Acyl Coenzyme A:Cholesterol O-Acyltransferase

Reaction: Cholesterol-Ester-Heneico + CoA = cholesterol + Heneicosanoyl Coenzyme A
Not balanced or not checked.
Compounds:
- Cholesterol-Ester-Heneico (MNXM1092261; biggM:M01494)
- CoA (MNXM727276; chebi:57287), C21H32N7O16P3S, charge -4, SMILES CC(C)(COP(=O)([O-])OP(=O)([O-])OC[C@H]1O[C@@H](N2C=NC3=C2N=CN=C3N)[C@H](O)[C@@H]1OP(=O)([O-])[O-])[C@@H](O)C(=O)NCCC(=O)NCCS
- cholesterol (MNXM726122; chebi:16113), C27H46O, charge 0, SMILES CC(C)CCC[C@@H](C)[C@H]1CC[C@H]2[C@@H]3CC=C4C[C@@H](O)CC[C@]4(C)[C@H]3CC[C@]12C
- Heneicosanoyl Coenzyme A (MNXM744581; biggM:M02052), C42H72N7O17P3S, charge -4, SMILES CCCCCCCCCCCCCCCCCCCCC(=O)SCCNC(=O)CCNC(=O)C(O)C(C)(C)COP(=O)([O-])OP(=O)([O-])OCC1OC(N2C=NC3=C2N=CN=C3N)C(O)C1OP(=O)([O-])[O-]

The same reaction in each source database:
- BiGG HMR_3652 (Acyl Coenzyme A:Cholesterol O-Acyltransferase): Coenzyme A + Cholesterol-Ester-Heneico = Chsterol c + Heneicosanoyl Coenzyme A
